A compound

Properties
  Formula: C22H33NO2
  Exact mass: 343.2511
  Mol weight: 343.50

Classification
  Phytochemical compounds > Alkaloids > Alkaloids derived by amination reactions > Terpenoid alkaloids

The compound described above: Garryine
KEGG compound C08685

Cross-references
  CAS: 561-51-3
  PubChem: 10878
  ChEBI: 5278
  KNApSAcK: C00001641
  J-GLOBAL: J37.142D
